Relations of Homo sapiens PDSS1 in HumanCyc, through Pathway Commons
These relations were computed from reaction records, so a cited paper may support only one of the underlying steps.

PDSS1 catalyses a step that follows the step catalysed by FDPS [PMID 7295734, 16262699]; GGPS1 [PMID 16262699, 16698791]; MVD [PMID 8626466, 16262699, 18823933].